Ortholog: c-di-GMP phosphodiesterase
KEGG ortholog K21090
Symbol: adrB, pdeD
EC: 3.1.4.52

Pathways:
- Biofilm formation - Escherichia coli (map02026)

Functional classification:
- Enzymes > 3. Hydrolases > 3.1  Acting on ester bonds > 3.1.4  Phosphoric-diester hydrolases > 3.1.4.52  cyclic-guanylate-specific phosphodiesterase

Genes in model organisms:
- Escherichia coli K-12 MG1655: pdeD

Cross-references:
- COG: COG2200
- GO: 0071111

References:
- Brombacher E et al. Gene expression regulation by the Curli activator CsgD protein: modulation of cellulose biosynthesis and control of negative determinants for microbial adhesion. J Bacteriol 188:2027-37 (2006) doi:10.1128/JB.188.6.2027-2037.2006
- Hengge R et al. Systematic Nomenclature for GGDEF and EAL Domain-Containing Cyclic Di-GMP Turnover Proteins of Escherichia coli. J Bacteriol 198:7-11 (2016) doi:10.1128/JB.00424-15
